# heme b
Type: small molecule
Organism: Homo sapiens
Identifier: CHEBI:26355

Curated causal relations that act on it:
- HCCS (Holocytochrome c-type synthase) up-regulates the activity of heme b (small molecule) by binding.
  Evidence (PMID 23150584; Homo sapiens): Spectroscopic analyses of HCCS alone and complexes of HCCS with site-directed variants of cytochrome c revealed the fundamental steps of heme attachment and maturation. A conserved histidine in HCCS (His154) provided the key ligand to the heme iron. Formation of the HCCS:heme complex served as the platform for interaction with apocytochrome c.